Curated chemical-gene interactions, Comparative Toxicogenomics Database
Organism: Scrobicularia plana

Effects on cell and tissue processes:
- the compound results in increased cellular response to xenobiotic stimulus (PMID 26921727)
- the compound results in increased cellular response to xenobiotic stimulus, in COS Cells (PMID 26921727)
- the compound results in decreased positive regulation of transcription from RNA polymerase II promoter involved in cellular response to chemical stimulus (PMID 26921727)
- the compound results in decreased positive regulation of transcription from RNA polymerase II promoter involved in cellular response to chemical stimulus, in COS Cells (PMID 26921727)

Compound: fenvalerate (MeSH C017690)
